Phosphatidylinositol-4,5-bisphosphate 3-kinase catalytic subunit gamma isoform (gene PIK3CG, UniProt P48736, HMDBP01392, locus 7q22.3); also called PI3-kinase subunit gamma, PI3K-gamma, Phosphatidylinositol-4,5-bisphosphate 3-kinase 110 kDa catalytic subunit gamma, PtdIns-3-kinase subunit gamma, PtdIns-3-kinase subunit p110-gamma, p120-PI3K, SubName: Phosphoinositide-3-kinase, catalytic, gamma polypeptide, isoform CRA_a

Organism: Homo sapiens
Type: enzyme
EC: 2.7.1.137, 2.7.1.153, 2.7.1.154, 2.7.11.1
General function: Involved in binding
Specific function: 3-phosphorylates the cellular phosphoinositide PtdIns- 4,5-biphosphate (PtdIns(4,5)P2) to produce PtdIns-3, 4,5- triiphosphate (PtdIns(3,4,5)P3). Links G-protein coupled receptor activation to the secondary messenger PtdIns(3,4,5)P3 production
Domains: PI3_PI4_kinase (PF00454), PI3K_C2 (PF00792), PI3K_rbd (PF00794), PI3Ka (PF00613)

Associated metabolites:
Phosphatidylinositol-3,4,5-trisphosphate; PI(16:0/16:0); PI(16:0/16:1(9Z)); PI(16:0/16:2(9Z,12Z)); PI(16:0/18:0); PI(16:0/18:1(11Z)); PI(16:0/18:1(9Z)); PI(16:0/18:2(9Z,12Z)); PI(16:0/20:0); PI(16:0/20:2(11Z,14Z)); PI(16:0/20:3(5Z,8Z,11Z)); PI(16:0/20:3(8Z,11Z,14Z)); PI(16:0/20:4(5Z,8Z,11Z,14Z)); PI(16:0/20:4(8Z,11Z,14Z,17Z)); PI(16:0/22:2(13Z,16Z)); PI(16:0/22:3(10Z,13Z,16Z)); PI(16:0/22:4(10Z,13Z,16Z,19Z)); PI(16:0/22:4(7Z,10Z,13Z,16Z)); PI(16:0/22:5(4Z,7Z,10Z,13Z,16Z)); PI(16:0/22:5(7Z,10Z,13Z,16Z,19Z)); PI(16:1(9Z)/16:0); PI(16:1(9Z)/16:1(9Z)); PI(16:1(9Z)/18:0); PI(16:1(9Z)/18:1(11Z)); PI(16:1(9Z)/18:1(9Z)); PI(16:2(9Z,12Z)/16:0); PI(16:2(9Z,12Z)/18:0); PI(16:2(9Z,12Z)/22:3(10Z,13Z,16Z)); PI(18:0/16:0); PI(18:0/16:1(9Z)); PI(18:0/16:2(9Z,12Z)); PI(18:0/18:0); PI(18:0/18:2(9Z,12Z)); PI(18:0/18:3(6Z,9Z,12Z)); PI(18:0/18:3(9Z,12Z,15Z)); PI(18:0/20:2(11Z,14Z)); PI(18:0/20:3(5Z,8Z,11Z)); PI(18:0/20:3(8Z,11Z,14Z)); PI(18:0/20:4(5Z,8Z,11Z,14Z)); PI(18:0/20:4(8Z,11Z,14Z,17Z)); PI(18:0/22:4(10Z,13Z,16Z,19Z)); PI(18:0/22:4(7Z,10Z,13Z,16Z)); PI(18:0/22:5(4Z,7Z,10Z,13Z,16Z)); PI(18:0/22:5(7Z,10Z,13Z,16Z,19Z)); PI(18:0/22:6(4Z,7Z,10Z,13Z,16Z,19Z)); PI(18:1(11Z)/16:0); PI(18:1(11Z)/16:1(9Z)); PI(18:1(11Z)/18:1(11Z)); PI(18:1(11Z)/18:1(9Z)); PI(18:1(11Z)/18:2(9Z,12Z)); PI(18:1(11Z)/18:3(6Z,9Z,12Z)); PI(18:1(11Z)/18:3(9Z,12Z,15Z)); PI(18:1(11Z)/20:1(11Z)); PI(18:1(11Z)/20:3(5Z,8Z,11Z)); PI(18:1(11Z)/20:3(8Z,11Z,14Z)); PI(18:1(11Z)/20:4(5Z,8Z,11Z,14Z)); PI(18:1(11Z)/20:4(8Z,11Z,14Z,17Z)); PI(18:1(9Z)/16:0); PI(18:1(9Z)/16:1(9Z)); PI(18:1(9Z)/18:1(11Z)); PI(18:1(9Z)/18:1(9Z)); PI(18:1(9Z)/18:2(9Z,12Z)); PI(18:1(9Z)/18:3(6Z,9Z,12Z)); PI(18:1(9Z)/18:3(9Z,12Z,15Z)); PI(18:1(9Z)/20:1(11Z)); PI(18:1(9Z)/20:3(5Z,8Z,11Z)); PI(18:1(9Z)/20:3(8Z,11Z,14Z)); PI(18:1(9Z)/20:4(5Z,8Z,11Z,14Z)); PI(18:1(9Z)/20:4(8Z,11Z,14Z,17Z)); PI(18:2(9Z,12Z)/16:0); PI(18:2(9Z,12Z)/18:0); PI(18:2(9Z,12Z)/18:1(11Z)); PI(18:2(9Z,12Z)/18:1(9Z)); PI(18:2(9Z,12Z)/18:2(9Z,12Z)); PI(18:2(9Z,12Z)/20:0); PI(18:2(9Z,12Z)/20:1(11Z)); PI(18:2(9Z,12Z)/20:2(11Z,14Z)); PI(18:2(9Z,12Z)/20:3(5Z,8Z,11Z)); PI(18:2(9Z,12Z)/20:3(8Z,11Z,14Z)); PI(18:2(9Z,12Z)/22:2(13Z,16Z)); PI(18:2(9Z,12Z)/22:3(10Z,13Z,16Z)); PI(18:3(6Z,9Z,12Z)/18:0); PI(18:3(6Z,9Z,12Z)/18:1(11Z)); PI(18:3(6Z,9Z,12Z)/18:1(9Z)); PI(18:3(6Z,9Z,12Z)/22:3(10Z,13Z,16Z)); PI(18:3(9Z,12Z,15Z)/18:0); PI(18:3(9Z,12Z,15Z)/18:1(11Z)); PI(18:3(9Z,12Z,15Z)/18:1(9Z)); PI(18:3(9Z,12Z,15Z)/22:3(10Z,13Z,16Z)); PI(20:0/16:0); PI(20:0/18:2(9Z,12Z)); PI(20:0/20:3(8Z,11Z,14Z)); PI(20:0/20:4(5Z,8Z,11Z,14Z)); PI(20:1(11Z)/18:1(11Z)); PI(20:1(11Z)/18:1(9Z)); PI(20:1(11Z)/18:2(9Z,12Z)); PI(20:1(11Z)/20:4(5Z,8Z,11Z,14Z)); PI(20:1(11Z)/20:4(8Z,11Z,14Z,17Z)); PI(20:2(11Z,14Z)/16:0); PI(20:2(11Z,14Z)/18:0); PI(20:2(11Z,14Z)/18:2(9Z,12Z)); PI(20:2(11Z,14Z)/20:2(11Z,14Z)); PI(20:3(5Z,8Z,11Z)/16:0); PI(20:3(5Z,8Z,11Z)/18:0); PI(20:3(5Z,8Z,11Z)/18:1(11Z)); PI(20:3(5Z,8Z,11Z)/18:1(9Z)); PI(20:3(5Z,8Z,11Z)/18:2(9Z,12Z)); PI(20:3(5Z,8Z,11Z)/20:3(5Z,8Z,11Z)); PI(20:3(5Z,8Z,11Z)/20:3(8Z,11Z,14Z)); PI(20:3(8Z,11Z,14Z)/16:0); PI(20:3(8Z,11Z,14Z)/18:0); PI(20:3(8Z,11Z,14Z)/18:1(11Z)); PI(20:3(8Z,11Z,14Z)/18:1(9Z)); PI(20:3(8Z,11Z,14Z)/18:2(9Z,12Z)); PI(20:3(8Z,11Z,14Z)/20:3(5Z,8Z,11Z)); PI(20:3(8Z,11Z,14Z)/20:3(8Z,11Z,14Z)); PI(20:4(5Z,8Z,11Z,14Z)/16:0); PI(20:4(5Z,8Z,11Z,14Z)/18:0); PI(20:4(5Z,8Z,11Z,14Z)/18:1(11Z)); PI(20:4(5Z,8Z,11Z,14Z)/18:1(9Z)); PI(20:4(5Z,8Z,11Z,14Z)/20:0); PI(20:4(5Z,8Z,11Z,14Z)/20:1(11Z)); PI(20:4(8Z,11Z,14Z,17Z)/16:0); PI(20:4(8Z,11Z,14Z,17Z)/18:0); PI(20:4(8Z,11Z,14Z,17Z)/18:1(11Z)); PI(20:4(8Z,11Z,14Z,17Z)/18:1(9Z)); PI(20:4(8Z,11Z,14Z,17Z)/20:0); PI(20:4(8Z,11Z,14Z,17Z)/20:1(11Z)); PI(22:2(13Z,16Z)/16:0); PI(22:2(13Z,16Z)/18:2(9Z,12Z)); PI(22:3(10Z,13Z,16Z)/16:0); PI(22:3(10Z,13Z,16Z)/16:2(9Z,12Z)); PI(22:3(10Z,13Z,16Z)/18:2(9Z,12Z)); PI(22:3(10Z,13Z,16Z)/18:3(6Z,9Z,12Z)); PI(22:3(10Z,13Z,16Z)/18:3(9Z,12Z,15Z)); PI(22:4(10Z,13Z,16Z,19Z)/16:0); PI(22:4(10Z,13Z,16Z,19Z)/18:0); PI(22:4(7Z,10Z,13Z,16Z)/16:0); PI(22:4(7Z,10Z,13Z,16Z)/18:0); PI(22:5(4Z,7Z,10Z,13Z,16Z)/16:0); PI(22:5(4Z,7Z,10Z,13Z,16Z)/18:0); PI(22:5(7Z,10Z,13Z,16Z,19Z)/16:0); PI(22:5(7Z,10Z,13Z,16Z,19Z)/18:0); PI(22:6(4Z,7Z,10Z,13Z,16Z,19Z)/18:0); PIP(16:0/22:4(10Z,13Z,16Z,19Z)); PIP(16:0/18:0); PIP(16:0/18:1(11Z)); PIP[3'](16:0/18:1(9Z)); PIP(16:0/18:2(9Z,12Z)); PIP(16:0/20:1(11Z)); PIP(16:0/20:2(11Z,14Z)); PIP(16:0/20:3(5Z,8Z,11Z)); PIP(16:0/20:3(8Z,11Z,14Z)); PIP(16:0/20:4(5Z,8Z,11Z,14Z)); PIP(16:0/20:4(8Z,11Z,14Z,17Z)); PIP(16:0/22:2(13Z,16Z)); PIP(16:0/22:4(7Z,10Z,13Z,16Z)); PIP(16:0/22:5(4Z,7Z,10Z,13Z,16Z)); PIP(16:0/22:5(7Z,10Z,13Z,16Z,19Z)); PIP(16:1(9Z)/16:1(9Z)); PIP(16:1(9Z)/18:0); PIP(16:1(9Z)/18:1(11Z)); PIP(16:1(9Z)/18:1(9Z)); PIP(16:2(9Z,12Z)/16:0); PIP(16:2(9Z,12Z)/18:0); PIP(16:2(9Z,12Z)/22:3(10Z,13Z,16Z)); PIP(18:0/16:0); PIP(18:0/16:1(9Z)); PIP(18:0/16:2(9Z,12Z)); PIP(18:0/18:1(11Z)); PIP(18:0/18:1(9Z)); PIP(18:0/18:2(9Z,12Z)); PIP(18:0/18:3(6Z,9Z,12Z)); PIP(18:0/18:3(9Z,12Z,15Z)); PIP(18:0/20:3(5Z,8Z,11Z)); PIP(18:0/20:3(8Z,11Z,14Z)); PIP(18:0/20:4(5Z,8Z,11Z,14Z)); PIP(18:0/20:4(8Z,11Z,14Z,17Z)); PIP(18:1(11Z)/16:0); PIP(18:1(11Z)/16:1(9Z)); PIP(18:1(11Z)/18:0); PIP(18:1(11Z)/18:1(11Z)); PIP(18:1(11Z)/18:1(9Z)); PIP(18:1(11Z)/18:2(9Z,12Z)); PIP(18:1(11Z)/18:3(6Z,9Z,12Z)); PIP(18:1(11Z)/20:3(5Z,8Z,11Z)); PIP(18:1(11Z)/20:3(8Z,11Z,14Z)); PIP(18:1(11Z)/20:4(5Z,8Z,11Z,14Z)); PIP(18:1(11Z)/20:4(8Z,11Z,14Z,17Z)); PIP(18:1(15Z)/20:1(11Z)); PIP(18:1(9Z)/16:0); PIP(18:1(9Z)/16:1(9Z)); PIP(18:1(9Z)/18:0); PIP(18:1(9Z)/18:1(11Z)); PIP(18:1(9Z)/18:1(9Z)); PIP(18:1(9Z)/18:2(9Z,12Z)); PIP(18:1(9Z)/20:1(11Z)); PIP(18:1(9Z)/20:3(5Z,8Z,11Z)); PIP(18:1(9Z)/20:3(8Z,11Z,14Z)); PIP(18:1(9Z)/20:4(5Z,8Z,11Z,14Z)); PIP(18:1(9Z)/20:4(8Z,11Z,14Z,17Z)); PIP(18:1(9Z)/18:3(6Z,9Z,12Z)); PIP(18:2(9Z,12Z)/16:0); PIP(18:2(9Z,12Z)/18:0); PIP(18:2(9Z,12Z)/18:1(11Z)); PIP(18:2(9Z,12Z)/18:1(9Z)); PIP(18:2(9Z,12Z)/18:2(9Z,12Z)); PIP(18:2(9Z,12Z)/20:0); PIP(18:2(9Z,12Z)/20:1(11Z)); PIP(18:2(9Z,12Z)/20:2(11Z,14Z)); PIP(18:2(9Z,12Z)/20:3(5Z,8Z,11Z)); PIP(18:2(9Z,12Z)/20:3(8Z,11Z,14Z)); PIP(18:3(6Z,9Z,12Z)/18:0); PIP(18:3(6Z,9Z,12Z)/18:1(11Z)); PIP(18:3(6Z,9Z,12Z)/18:1(9Z)); PIP(18:3(9Z,12Z,15Z)/18:0); PIP(20:0/18:2(9Z,12Z)); PIP(20:1(11Z)/16:0); PIP(20:1(11Z)/18:1(11Z)); PIP(20:1(11Z)/18:1(9Z)); PIP(20:1(11Z)/18:2(9Z,12Z)); PIP(20:2(11Z,14Z)/18:0); PIP(20:2(11Z,14Z)/16:0); PIP(20:2(11Z,14Z)/18:2(9Z,12Z)); PIP(20:3(5Z,8Z,11Z)/16:0); PIP(20:3(5Z,8Z,11Z)/18:0); PIP(20:3(5Z,8Z,11Z)/18:1(11Z)); PIP(20:3(5Z,8Z,11Z)/18:1(9Z)); PIP(20:3(5Z,8Z,11Z)/18:2(9Z,12Z)); PIP(20:3(8Z,11Z,14Z)/16:0); PIP(20:3(8Z,11Z,14Z)/18:0); PIP(20:3(8Z,11Z,14Z)/18:1(11Z)); PIP(20:3(8Z,11Z,14Z)/18:1(9Z)); PIP(20:3(8Z,11Z,14Z)/18:2(9Z,12Z)); PIP(20:4(5Z,8Z,11Z,14Z)/16:0); PIP(20:4(5Z,8Z,11Z,14Z)/18:0); PIP(20:4(5Z,8Z,11Z,14Z)/18:1(11Z)); PIP(20:4(5Z,8Z,11Z,14Z)/18:1(9Z)); PIP(20:4(8Z,11Z,14Z,17Z)/16:0); PIP(20:4(8Z,11Z,14Z,17Z)/18:0); PIP(20:4(8Z,11Z,14Z,17Z)/18:1(11Z)); PIP(20:4(8Z,11Z,14Z,17Z)/18:1(9Z)); PIP(22:2(13Z,16Z)/16:0); PIP(22:3(10Z,13Z,16Z)/16:2(9Z,12Z)); PIP(22:4(10Z,13Z,16Z,19Z)/16:0); PIP(22:4(7Z,10Z,13Z,16Z)/16:0); PIP(22:5(4Z,7Z,10Z,13Z,16Z)/16:0); PIP(22:5(7Z,10Z,13Z,16Z,19Z)/16:0); PIP2(16:0/16:0); PIP2(16:0/16:1(9Z)); PIP2(16:0/16:2(9Z,12Z)); PIP2(16:0/18:0); PIP2(16:0/18:1(11Z)); PIP2(16:0/18:1(9Z)); PIP2(16:0/18:2(9Z,12Z)); PIP2(16:0/20:1(11Z)); PIP2(16:0/20:2(11Z,14Z)); PIP2(16:0/20:3(5Z,8Z,11Z)); PIP2(16:0/20:3(8Z,11Z,14Z)); PIP2(16:0/20:4(5Z,8Z,11Z,14Z)); PIP2(16:0/20:4(8Z,11Z,14Z,17Z)); PIP2(16:0/22:2(13Z,16Z)); PIP2(16:0/22:3(10Z,13Z,16Z)); PIP2(16:0/22:4(10Z,13Z,16Z,19Z)); PIP2(16:0/22:4(7Z,10Z,13Z,16Z)); PIP2(16:0/22:5(4Z,7Z,10Z,13Z,16Z)); PIP2(16:0/22:5(7Z,10Z,13Z,16Z,19Z)); PIP2(16:1(9Z)/16:0); PIP2(16:1(9Z)/16:1(9Z)); PIP2(16:1(9Z)/18:0); PIP2(16:1(9Z)/18:1(11Z)); PIP2(16:1(9Z)/18:1(9Z)); PIP2(16:2(9Z,12Z)/16:0); PIP2(16:2(9Z,12Z)/18:0); PIP2(16:2(9Z,12Z)/22:3(10Z,13Z,16Z)); PIP2(18:0/16:0); PIP2(18:0/16:1(9Z)); PIP2(18:0/16:2(9Z,12Z)); PIP2(18:0/18:1(11Z)); PIP2(18:0/18:1(9Z)); PIP2(18:0/18:2(9Z,12Z)); PIP2(18:0/18:3(6Z,9Z,12Z)); PIP2(18:0/18:3(9Z,12Z,15Z)); PIP2(18:0/20:2(11Z,14Z)); PIP2(18:0/20:3(5Z,8Z,11Z)); PIP2(18:0/20:3(8Z,11Z,14Z)); PIP2(18:0/20:4(5Z,8Z,11Z,14Z)); PIP2(18:0/20:4(8Z,11Z,14Z,17Z)); PIP2(18:1(11Z)/16:0); PIP2(18:1(11Z)/16:1(9Z)); PIP2(18:1(11Z)/18:0); PIP2(18:1(11Z)/18:1(11Z)); PIP2(18:1(11Z)/18:1(9Z)); PIP2(18:1(11Z)/18:2(9Z,12Z)); PIP2(18:1(11Z)/18:3(6Z,9Z,12Z)); PIP2(18:1(11Z)/18:3(9Z,12Z,15Z)); PIP2(18:1(11Z)/20:1(11Z)); PIP2(18:1(11Z)/20:3(5Z,8Z,11Z)); PIP2(18:1(11Z)/20:3(8Z,11Z,14Z)); PIP2(18:1(11Z)/20:4(5Z,8Z,11Z,14Z)); PIP2(18:1(11Z)/20:4(8Z,11Z,14Z,17Z)); PIP2(18:1(9Z)/16:0); PIP2(18:1(9Z)/16:1(9Z)); PIP2(18:1(9Z)/18:0); PIP2(18:1(9Z)/18:1(11Z)); PIP2(18:1(9Z)/18:1(9Z)); PIP2(18:1(9Z)/18:2(9Z,12Z)); PIP2(18:1(9Z)/18:3(6Z,9Z,12Z)); PIP2(18:1(9Z)/18:3(9Z,12Z,15Z)); PIP2(18:1(9Z)/20:1(11Z)); PIP2(18:1(9Z)/20:3(5Z,8Z,11Z)); PIP2(18:1(9Z)/20:3(8Z,11Z,14Z)); PIP2(18:1(9Z)/20:4(5Z,8Z,11Z,14Z)); PIP2(18:1(9Z)/20:4(8Z,11Z,14Z,17Z)); PIP2(18:2(9Z,12Z)/16:0); PIP2(18:2(9Z,12Z)/18:0); PIP2(18:2(9Z,12Z)/18:1(11Z)); PIP2(18:2(9Z,12Z)/18:1(9Z)); PIP2(18:2(9Z,12Z)/18:2(9Z,12Z)); PIP2(18:2(9Z,12Z)/20:0); PIP2(18:2(9Z,12Z)/20:1(11Z)); PIP2(18:2(9Z,12Z)/20:2(11Z,14Z)); PIP2(18:2(9Z,12Z)/20:3(5Z,8Z,11Z)); PIP2(18:2(9Z,12Z)/20:3(8Z,11Z,14Z)); PIP2(18:3(6Z,9Z,12Z)/18:0); PIP2(18:3(6Z,9Z,12Z)/18:1(11Z)); PIP2(18:3(6Z,9Z,12Z)/18:1(9Z)); PIP2(18:3(9Z,12Z,15Z)/18:0); PIP2(18:3(9Z,12Z,15Z)/18:1(11Z)); PIP2(18:3(9Z,12Z,15Z)/18:1(9Z)); PIP2(20:0/18:2(9Z,12Z)); PIP2(20:1(11Z)/16:0); PIP2(20:1(11Z)/18:1(11Z)); PIP2(20:1(11Z)/18:1(9Z)); PIP2(20:1(11Z)/18:2(9Z,12Z)); PIP2(20:2(11Z,14Z)/16:0); PIP2(20:2(11Z,14Z)/18:0); PIP2(20:2(11Z,14Z)/18:2(9Z,12Z)); PIP2(20:3(5Z,8Z,11Z)/16:0); PIP2(20:3(5Z,8Z,11Z)/18:0); PIP2(20:3(5Z,8Z,11Z)/18:1(11Z)); PIP2(20:3(5Z,8Z,11Z)/18:1(9Z)); PIP2(20:3(5Z,8Z,11Z)/18:2(9Z,12Z)); PIP2(20:3(8Z,11Z,14Z)/16:0); PIP2(20:3(8Z,11Z,14Z)/18:0); PIP2(20:3(8Z,11Z,14Z)/18:1(11Z)); PIP2(20:3(8Z,11Z,14Z)/18:1(9Z)); PIP2(20:3(8Z,11Z,14Z)/18:2(9Z,12Z)); PIP2(20:4(5Z,8Z,11Z,14Z)/16:0); PIP2(20:4(5Z,8Z,11Z,14Z)/18:0); PIP2(20:4(5Z,8Z,11Z,14Z)/18:1(11Z)); PIP2(20:4(5Z,8Z,11Z,14Z)/18:1(9Z)); PIP2(20:4(8Z,11Z,14Z,17Z)/16:0); PIP2(20:4(8Z,11Z,14Z,17Z)/18:0); PIP2(20:4(8Z,11Z,14Z,17Z)/18:1(11Z)); PIP2(20:4(8Z,11Z,14Z,17Z)/18:1(9Z)); PIP2(22:2(13Z,16Z)/16:0); PIP2(22:3(10Z,13Z,16Z)/16:0); PIP2(22:3(10Z,13Z,16Z)/16:2(9Z,12Z)); PIP2(22:4(10Z,13Z,16Z,19Z)/16:0); PIP2(22:4(7Z,10Z,13Z,16Z)/16:0); PIP2(22:5(4Z,7Z,10Z,13Z,16Z)/16:0); PIP2(22:5(7Z,10Z,13Z,16Z,19Z)/16:0); PIP3(16:0/16:0); PIP3(16:0/16:1(9Z)); PIP3(16:0/18:1(11Z)); PIP3(16:0/18:1(9Z)); PIP3(18:0/16:1(9Z)); PIP3(18:0/18:1(11Z)); PIP3(18:0/18:1(9Z)); PIP3(18:1(11Z)/18:1(11Z)); PIP3(18:1(11Z)/18:1(9Z)); PIP3(18:1(11Z)/20:3(5Z,8Z,11Z)); PIP3(18:1(11Z)/20:3(8Z,11Z,14Z)); PIP3(18:1(9Z)/18:1(11Z)); PIP3(18:1(9Z)/18:1(9Z)); PIP3(18:1(9Z)/20:3(5Z,8Z,11Z)); PIP3(18:1(9Z)/20:3(8Z,11Z,14Z)); PIP3(18:2(9Z,12Z)/20:1(11Z)); Adenosine triphosphate; ADP; Phosphatidylinositol 3,4,5-trisphosphate

Pathways:
Insulin Signalling (SMP00391); Leucine Stimulation on Insulin Signaling (SMP00682)

Gene Ontology:
Component: macromolecular complex; protein complex; phosphoinositide 3-kinase complex
Function: binding; catalytic activity; transferase activity; transferase activity, transferring phosphorus-containing groups; kinase activity; phosphotransferase activity, alcohol group as acceptor; inositol or phosphatidylinositol kinase activity; lipid kinase activity; phosphoinositide 3-kinase activity; 1-phosphatidylinositol-3-kinase activity
Process: metabolic process; biological regulation; regulation of biological process; regulation of cellular process; signal transduction; organophosphate metabolic process; phospholipid metabolic process; intracellular signal transduction; second-messenger-mediated signaling; phosphoinositide-mediated signaling; glycerophospholipid metabolic process; phosphoinositide metabolic process; phosphoinositide phosphorylation

References:
PMID 15489334, PMID 12690205, PMID 12853948, PMID 7624799, PMID 15797027, PMID 10580505, PMID 11181995